EC 2.7.1.168: D-glycero-alpha-D-manno-heptose-7-phosphate kinase

Other names: D-alpha-D-heptose-7-phosphate kinase
Class: Transferases (EC 2.-.-.-) > Transferring phosphorus-containing groups (EC 2.7.-.-) > Phosphotransferases with an alcohol group as acceptor (EC 2.7.1.-)
Reaction catalysed:
- D-glycero-alpha-D-manno-heptose 7-phosphate + ATP = D-glycero-alpha-D-manno-heptose 1,7-bisphosphate + ADP + H(+)
Rhea reactions: D-glycero-alpha-D-manno-heptose 7-phosphate + ATP = D-glycero-alpha-D-manno-heptose 1,7-bisphosphate + ADP + H(+) (RHEA:27570)
Comments:
- The enzyme is involved in biosynthesis of GDP-D-glycero-alpha-D-manno-heptose, which is required for assembly of S-layer glycoprotein in Gram-positive bacteria.
- The enzyme is specific for the alpha-anomer.
Pathways recorded on its proteins:
- Nucleotide-sugar biosynthesis; GDP-D-glycero-alpha-D-manno-heptose biosynthesis; GDP-D-glycero-alpha-D-manno-heptose from D-glycero-alpha-D-manno-heptose 7-phosphate (3)
- Cell surface structure biogenesis; S-layer biogenesis (1)
- Capsule biogenesis; capsule polysaccharide biosynthesis (1)
- Lipopolysaccharide biosynthesis; LPS oligosaccharide biosynthesis (1)

Swiss-Prot proteins (3 in 3 organisms):
- Aneurinibacillus thermoaerophilus: hddA (Q9AGY8)
- Campylobacter jejuni subsp. jejuni serotype O:2 (strain ATCC 700819 / NCTC 11168): hddA (Q0P8I9)
- Mycobacterium tuberculosis (strain ATCC 25618 / H37Rv): hddA (O53637)
